MNXR201790: reaction in the MetaNetX namespace

Reaction: CO2 (MNXM13) + NH4(+) (MNXM729302) + L-cysteine (MNXM738068) = N-carbamoyl-L-cysteine (MNXM19691) + 2 H(+) (MNXM1) + H2O (WATER)
Mass and charge balanced.
Compounds:
- CO2 (MNXM13; chebi:16526), CO2, charge 0, SMILES O=C=O
- NH4(+) (MNXM729302; chebi:28938), H4N, charge 1, SMILES [H][N+]([H])([H])[H]
- L-cysteine (MNXM738068; chebi:35235), C3H7NO2S, charge 0, SMILES [NH3+][C@@H](CS)C(=O)[O-]
- N-carbamoyl-L-cysteine (MNXM19691; chebi:64772), C4H7N2O3S, charge -1, SMILES NC(=O)N[C@@H](CS)C(=O)[O-]
- H(+) (MNXM1; mnx:PROTON), H, charge 1, SMILES [H+]
- H2O (WATER; mnx:WATER), H2O, charge 0, SMILES [H]O[H]

The same reaction in each source database:
- Rhea 72787: N-carbamoyl-L-cysteine + H2O + 2 H(+) = L-cysteine + NH4(+) + CO2
